Transcription factor: Dlx3 (distal-less homeobox 3)
Species: Mus musculus
Database: TRRUST v2
Content: regulatory links found by sentence-based text mining and checked by hand

Activated targets (3):
- Bglap (bone gamma carboxyglutamate protein): PMID 15456894
- Mmp9 (matrix metallopeptidase 9): PMID 23657566
- Runx2 (runt related transcription factor 2): PMID 17060321

Targets, direction not stated (3):
- Dspp (dentin sialophosphoprotein): PMID 22351765
- Hsd3b6 (hydroxy-delta-5-steroid dehydrogenase, 3 beta- and steroid delta-isomerase 6): PMID 11773066
- Pgf (placental growth factor): PMID 17110422
